(L-Arginyl)adenylate + Peptidyl-carrier protein <=> AMP + L-Arginyl-[pcp]
KEGG reaction R12574

Equation:
(L-Arginyl)adenylate + Peptidyl-carrier protein <=> AMP + L-Arginyl-[pcp]

Compounds:
AMP (C00020, C10H14N5O7P)
Peptidyl-carrier protein (C21097, HSR)
(L-Arginyl)adenylate (C22264)
L-Arginyl-[pcp] (C22265)

Enzymes:
L-arginine---[L-arginyl-carrier protein] ligase (EC 6.2.1.63)

Comment:
the second step of two-step reaction (see R12573, R12572+R12574)

Cross-references:
RHEA: 62503
